Coenzyme F420 biosynthesis in Mycobacterium tuberculosis (strain CDC 1551 / Oshkosh)

Class: Cofactor biosynthesis

Member: Phosphoenolpyruvate transferase, gene fbiA (MT3359), UniProt P9WP80, EC 2.7.8.28
  enolpyruvoyl-2-diphospho-5'-guanosine + 7,8-didemethyl-8-hydroxy-5-deazariboflavin = dehydro coenzyme F420-0 + GMP + H(+) [RHEA:27510]
  Cofactors: Mg(2+)
  Evidence for the pathway: by sequence model
Member: Bifunctional F420 biosynthesis protein FbiB, gene fbiB (MT3361), UniProt P9WP78, EC 6.3.2.31, 6.3.2.34, 1.3.8.17
  oxidized coenzyme F420-0 + GTP + L-glutamate = oxidized coenzyme F420-1 + GDP + phosphate + H(+) [RHEA:30555]
  oxidized coenzyme F420-1 + GTP + L-glutamate = oxidized coenzyme F420-2 + GDP + phosphate + H(+) [RHEA:30523]
  oxidized coenzyme F420-(gamma-L-Glu)(n) + GTP + L-glutamate = oxidized coenzyme F420-(gamma-L-Glu)(n+1) + GDP + phosphate + H(+) [RHEA:51236]
  oxidized coenzyme F420-0 + FMN + H(+) = dehydro coenzyme F420-0 + FMNH2 [RHEA:60360]
  Cofactors: Mg(2+), Mn(2+), K(+)
  Function: Bifunctional enzyme that catalyzes the GTP-dependent successive addition of multiple gamma-linked L-glutamates to the L-lactyl phosphodiester of 7,8-didemethyl-8-hydroxy-5-deazariboflavin (F420-0) to form polyglutamated F420 derivatives, and the FMNH2-dependent reduction of dehydro-F420-0 to form F420-0.
  Evidence for the pathway: by sequence model
Member: Phosphoenolpyruvate guanylyltransferase, gene fbiD (MT3061), UniProt P9WP82, EC 2.7.7.105
  phosphoenolpyruvate + GTP + H(+) = enolpyruvoyl-2-diphospho-5'-guanosine + diphosphate [RHEA:30519]
  Evidence for the pathway: by sequence model
